A KEGG ortholog group

[Functional classification]
- KEGG Orthology (KO) > Brite Hierarchies > Protein families: metabolism > Glycosyltransferases
- Enzymes > 2. Transferases > 2.4  Glycosyltransferases > 2.4.1  Hexosyltransferases > 2.4.1.173  this ortholog
- Glycosyltransferases > Others > Hydrophobic molecule

Name of this ortholog: sterol 3beta-glucosyltransferase
KEGG ortholog K05841
EC: 2.4.1.173

[Genes in model organisms]
- Saccharomyces cerevisiae (budding yeast): ATG26
- Arabidopsis thaliana (thale cress): UGT80B1, SGT
- Oryza sativa japonica (Japanese rice): 4325046, 4335001, 4343038, 9268211

[Cross-references]
- GO: 0016906
- CAZy: GT1

[References]
- Warnecke D et al. Cloning and functional expression of UGT genes encoding sterol glucosyltransferases from Saccharomyces cerevisiae, Candida albicans, Pichia pastoris, and Dictyostelium discoideum. J Biol Chem 274:13048-59 (1999) doi:10.1074/jbc.274.19.13048
